fipronil
Pimephales promelas, Comparative Toxicogenomics Database, MeSH C082360

Fipronil results in decreased expression of mRNA:
- ASPA (PMID 22542256)
